erf-1 (WB:WBGene00007031)
Organism: Caenorhabditis elegans
Type: Gene Ontology causal activity model

Annotated activities:
- WBGene00007031 acts causally upstream of or within nematode male tail tip morphogenesis [genetic interaction: PMID 15030761]